# TIWARI_FIS1X2_BOTH-PLATFORM_UP

Organism: Arabidopsis thaliana
Source: PlantGSEA

Up-fis1x2-List of genes that are upregulated or downregulated in both the platforms. (Table S3 PubmedID:20406451)

BACKGROUND: Crossing plants of the same species but different ploidies can have dramatic effects on seed growth, but little is known about the alterations to transcriptional programmes responsible for this. Parental genomic imbalance particularly affects proliferation of the endosperm, with an increased ratio of paternally to maternally contributed genomes ('paternal excess') associated with overproliferation, while maternal excess inhibits endosperm growth. One interpretation is that interploidy crosses disrupt the balance in the seed of active copies of parentally imprinted genes. This is supported by the observation that mutations in imprinted FIS-class genes of Arabidopsis thaliana share many features of the paternal excess phenotype. Here we investigated gene expression underlying parent-of-origin effects in Arabidopsis through transcriptional profiling of siliques generated by interploidy crosses and FIS-class mutants.RESULTS: We found that fertilized fis1 mutant seeds have similar profiles to seeds with paternal excess, showing that the shared phenotypes are underpinned by similar patterns of gene expression. We identified genes strongly associated with enhanced or inhibited seed growth; this provided many candidates for further investigation including MADS-box transcription factors, cell cycle genes, and genes involved in hormone pathways.CONCLUSIONS: The work presented here is a step towards understanding the effects on seed development of the related phenomena of parental genome balance and imprinting

Genes (398):
TPPD, AT1G01570, AT1G44130, AT2G42490, AHA10, AT2G20595, CLH1, AT1G59660, AT1G11850, AT5G27290, AT3G15490, MYB17, FAF2, AT3G49270, AT3G22060, AT1G48750, ENODL22, ALDH3F1, AT5G11420, AT1G29670, AT5G20740, AT2G37540, AT2G02490, SUVH7, AOC4,
AT3G18560, AT5G24316, MIPS3, HTH, MLP168, AT1G58807, SCPL45, EXL7, AT2G21560, TOE3, TT12, SPL3, WSD1, LUL4, NIP1;2, OEP16-1, AT4G23670, AT3G02670, AT5G37130, BAM3, PGL5, MBP2, P1R1, PP2-B11, ST4B,
SBT1.3, AT4G24780, TBL28, AT3G25160, CA2, NIMIN1, AT5G62360, CYP81D2, GAD3, AT5G48350, SWEET8, PDE338, THI2.1, AT1G09390, GulLO3, AT4G16447, SK16, AT5G20430, AMY3, TCP2, AT1G78170, AT1G47480, BXL3, AT1G74010, AT3G46540,
INT4, BGLU28, AT3G11210, ARO1, AT1G56620, AT5G25500, AT2G10940, PDIL1-2, AT1G59124, SP1L5, SK3, AGL28, PAP12, AT4G36590, LTL1, AT5G48800, AT5G44520, AT3G46860, AT1G60570, GGPS3, AT3G47295, HIT3, PPT2, GASA5, AT3G53140,
EXPA6, CYP96A2, AT5G14920, AT2G26050, GSTU8, AT2G43550, AT2G43530, ETP1, GGT2, GLC, TPS2, PnsL2, MBP1, MYBL2, LCR24, AT1G60590, SHN3, AT1G32470, AT1G13930, LAZ5, AT1G30760, AT1G07050, emb1997, AT4G23520, AT2G15740,
AT3G05860, FXG1, CER1, AT1G73610, PR5, AT4G19240, AGO3, DFD, AT5G01870, AT3G60290, AT3G44100, AT5G16030, AT1G49750, NF-YA10, FBA5, AT3G14530, AT5G44680, BSU1, GA2OX2, AT5G62350, AT5G46300, AT5G01210, GA3OX4, AT3G58550, AT1G78780,
AIF1, ANNAT1, AT5G57785, AT3G57160, TRM24, AT1G54410, AT2G30810, AT4G33830, ASP4, AT1G29660, AT1G28680, EXPA8, AT3G50400, TBL26, AT3G28960, LCR59, AT4G30650, HO3, STOMAGEN, QRT3, AT1G75580, XTH31, STR16, AT1G01300, XTH7,
AT3G26960, AT3G10780, TPPB, GA20OX5, AIR1, AT2G02515, PCC1, BT5, AT3G09540, CSLA03, AT4G20200, PHE1, AT1G13680, AT1G70985, CDSP32, AT3G45690, CYP82G1, AT5G14470, GUS3, TPS14, AT1G20680, DD46, AT4G02300, GER3, AT4G33840,
WRKY70, AT1G04680, NAC097, AT3G24510, PSBQA, SS3, AT1G52590, AT5G15140, TT2, AT2G46140, GASA4, AT4G10950, BGLU44, AT4G21450, BG1, AT5G05960, AT4G32800, PAB5, PDF2, AT5G01015, ISA3, AT1G29080, AT1G19960, AT5G50335, GER1,
DXPS1, AT1G30250, THI1, AGL46, ERD3, PDIL1-6, AT1G08410, RABG3B, MEE31, AT5G54220, AT3G05460, JRG21, FUM2, DWF4, AT1G05770, CYP96A4, cwINV4, SHP1, AGP7, AT1G09360, AT4G34760, CYP96A15, PIN7, TRX1, VDD,
AT2G14900, AT5G50990, AT3G16180, AT5G13620, CIPK21, BGAL7, MYB16, CcdA, CHI, ARR6, AT5G26630, ARR7, STP4, GPT2, OFP14, CSN6B, AT1G67350, AT1G11860, AT1G63220, WRKY10, MYB72, PCR1, AT5G12070, MYB55, CT-BMY,
AT1G48010, GAD4, CRR1, SCRL6, AT5G40040, CWLP, AT5G43830, AT4G24350, AT1G52470, NF-YB2, LTP5, AT5G51440, AT1G27540, AGL62, EXPB4, IAA31, AT5G53830, AT5G14650, AGL38, AT3G51150, PHS1, AT5G10760, PnsL1, CSLA01, AT3G11920,
AT5G07030, TUB5, EXO, CSP41A, AT1G32220, AT3G43670, IAA7, AT5G47350, LUT1, IQD24, AT1G67750, AT5G02540, AT4G32105, AT1G06020, ABI5, AT1G17960, AT2G43670, STP12, ENODL8, LACS2, KIN2, AT4G00890, cPT6, AT2G46375, RGL1,
DHAR1, AT1G29450, GSTF12, RbcX1, RR22, AT5G52810, AT5G17700, CYCD4;1, AT1G78040, CKX2, AT1G11330, BNQ2, GASA6, AAE14, APT2, AT4G39590, SAUR23, AGL29, MPC, AT5G41870, AT5G44500, AT3G14520, SULTR3;5, AT4G18970, CPD,
4CL3, GA1, FWA, TBL41, CYCD4;2, NIG1, AT4G35725, AT5G02160, AGL57, AT3G20230, AT5G38620, PRP4, PROT2, AT4G23370, AT3G23060, DRB3, BGLU47, MUB5, PERK15, DIN2, PKR2, AT1G75900, GDCH, AT3G49770, AT3G17150,
AT3G21410, WRKY54, CYP86A7, AT1G13920, AT5G09370, AT5G46950, PTR5, AT1G04040, emb2204, PLP9, AT4G15040, AT1G48100, AT1G69190, OMT1, AT4G24130, AT3G59480, SBPASE, HISN5B, PROPEP2, AT2G39640, SDG21, AT3G52500, AT1G73560

Authors: Liming Lai and Xijin Ge
Collection: Literature
